MNXR159330: 2-lysophosphatidylcholine O-acyl transferase (18:0/22:6(4Z,7Z,10Z,13Z,16Z,19Z))

Reaction: 1-18:0-2-lysophosphatidylcholine + (4Z,7Z,10Z,13Z,16Z,19Z)-docosahexaenoyl-CoA = Phosphatidylcholine(18:0/22:6(4Z,7Z,10Z,13Z,16Z,19Z)) + CoA
Not balanced or not checked.
Compounds:
- 1-18:0-2-lysophosphatidylcholine (MNXM1091651; biggM:1agpc180)
- (4Z,7Z,10Z,13Z,16Z,19Z)-docosahexaenoyl-CoA (MNXM1104405; chebi:74298), C43H62N7O17P3S, charge -4, SMILES CC/C=C\C/C=C\C/C=C\C/C=C\C/C=C\C/C=C\CCC(=O)SCCNC(=O)CCNC(=O)[C@H](O)C(C)(C)COP(=O)([O-])OP(=O)([O-])OC[C@H]1O[C@@H](N2C=NC3=C2N=CN=C3N)[C@H](O)[C@@H]1OP(=O)([O-])[O-]
- Phosphatidylcholine(18:0/22:6(4Z,7Z,10Z,13Z,16Z,19Z)) (MNXM1093761; biggM:pc180226n3)
- CoA (MNXM727276; chebi:57287), C21H32N7O16P3S, charge -4, SMILES CC(C)(COP(=O)([O-])OP(=O)([O-])OC[C@H]1O[C@@H](N2C=NC3=C2N=CN=C3N)[C@H](O)[C@@H]1OP(=O)([O-])[O-])[C@@H](O)C(=O)NCCC(=O)NCCS

The same reaction in each source database:
- BiGG LPCAT_STC_DHA_sn2_c (2-lysophosphatidylcholine O-acyl transferase (18:0/22:6(4Z,7Z,10Z,13Z,16Z,19Z))): Coenzyme A + Phosphatidylcholine(18:0/22:6(4Z,7Z,10Z,13Z,16Z,19Z)) = Cervonyl coenzyme A + 1-18:0-2-lysophosphatidylcholine
